One subsystem of OptFlux repository model AraGEM, a genome-scale metabolic model of Arabidopsis thaliana: 2 reactions.

reaction | equation | compartment | EC | gene rule | PMID
TCM29 | Succinate_c [cytosol] <=> Succinate_m [mitochondrion] | several | - | - | -
TCX15 | Succinate_c [cytosol] <=> Succinate_x [peroxisome] | several | - | - | -

Subsystem: Succinate transporter